Pathway figure: Mycobacterium tuberculosis (M.tb) drives matrix metalloproteinase (MMP) secretion by direct effects and intercellular networks
Paper: Tuberculosis, Pulmonary Cavitation, and Matrix Metalloproteinases. Catherine W. M. Ong, et al. Am J Respir Crit Care Med. 2014 Jul 1;190(1):9-18. PMC4226026, F2

Caption: Mycobacterium tuberculosis (M.tb) drives matrix metalloproteinase (MMP) secretion by direct effects and intercellular networks. Secretion of MMP is regulated at multiple signaling pathways including the mitogen-activated protein (MAP) kinase and PI3-kinase/Akt pathway, and transcription factors nuclear factor (NF)-κB and AP-1. Doxycycline, Ro32-3555, dexamethasone, and P-aminosalicylic acid (PAS) act at indicated levels to inhibit MMP secretion. SRE = steroid response element.
